# SPOCK2
Organism: Homo sapiens
Identifier: Q92563
Protein name: Testican-2

Regulation collected from pathway and interaction resources:
- EZH2 (Histone-lysine N-methyltransferase EZH2) induces transcription of SPOCK2 [IntAct; PMID 25417162]
- FOXP3 (Forkhead box protein P3) regulates transcription of SPOCK2 [HTRIdb; PMID 20554955]
- Binding partners, no direction known: PLXNB3 [HPRD, SPIKE; PMID 12421765, 17145710]

Intercellular roles and location: ecm, extracellular, ligand regulator, secreted